L-glutamate biosynthesis V

Source: MetaCyc pathway diagram

Identifier: PWY-4341

Processes:
1. gln + 2 a reduced ferredoxin [iron-sulfur] cluster + 2-oxoglutarate + 2 H+ => 2 glu + 2 an oxidized ferredoxin [iron-sulfur] cluster
   catalysed by: glutamate synthase (ferredoxin-dependent); GlsF; glutamate synthase (ferredoxin-dependent) [chloroplast]
